chlorophyll a degradation III

Source: MetaCyc pathway diagram

Identifier: PWY-7164

Processes:
1. H2O + chlorophyll a => chlorophyllide a + H+ + phytol
   catalysed by: chlorophyllase-2 [chloroplast]; Chlase
2. chlorophyllide a + 2 H+ => Mg2+ + pheophorbide a
   catalysed by: At1g44000
3. pheophorbide a => pyropheophorbide a
   catalysed by: pheophorbide demethoxycarbonylase (inhibited by N-ethylmaleimide)
